Reaction: a quinol + NH4(+) + 2-Oxo acid = C15602 + a D-alpha-amino acid + H2O
Not balanced or not checked.

The same reaction in each source database:
- ModelSEED: H2O + D-Amino acid + C15602 = NH3 + 2-Oxo acid + p-Hydroquinone

Names: D-amino acid:quinone oxidoreductase (deaminating); R09493; D-amino acid dehydrogenase (quinone)
EC numbers: 1.4.5.1 (D-amino acid dehydrogenase (quinone))
Source identifiers: ModelSEED rxn16335
MetaNetX MNXR173728
